Organism: Homo sapiens

Regulation collected from pathway and interaction resources:
Binding partners, no direction known: DDX24 [HPRD, SPIKE; PMID 16169070]; EIF2B1 [HPRD, SPIKE; PMID 16169070]; KRTAP4-12 [HPRD, SPIKE; PMID 16189514, 16713569]

Intercellular roles and location: adhesion, intracellular

Target: MRPL4
Identifier: Q9BYD3
Protein name: Large ribosomal subunit protein uL4m